Montagne2011_Oligator_optimised (BioModels BIOMD0000000315)

Organism: cellular organisms
Publication: PMID 21283142
Annotated as: GO:0006259

This is the model of the in vitro DNA oscillator called oligator with the optmized set of parameters described in the article:
Programming an in vitro DNA oscillator using a molecular networking strategy.
Montagne K, Plasson R, Sakai Y, Fujii T, Rondelez Y. Mol Syst Biol. 2011 Feb 1;7:466. PubmedID:21283142, Doi:10.1038/msb.2010.120
Abstract:
Living organisms perform and control complex behaviours by using webs of chemical reactions organized in precise networks. This powerful system concept, which is at the very core of biology, has recently become a new foundation for bioengineering. Remarkably, however, it is still extremely difficult to rationally create such network architectures in artificial, non-living and well-controlled settings. We introduce here a method for such a purpose, on the basis of standard DNA biochemistry. This approach is demonstrated by assembling de novo an efficient chemical oscillator: we encode the wiring of the corresponding network in the sequence of small DNA templates and obtain the predicted dynamics. Our results show that the rational cascading of standard elements opens the possibility to implement complex behaviours in vitro. Because of the simple and well-controlled environment, the corresponding chemical network is easily amenable to quantitative mathematical analysis. These synthetic systems may thus accelerate our understanding of the underlying principles of biological dynamic modules.
The model reproduces the time courses in fig 2B. The parameter identifiers of the reaction constants are not the same as in the supplemental material, but are just called kXd and kXr for the forward and backwards constant of reaction X respectively.


Species
- T1: initial 38.5; CHEBI:16991; KEGG C00039
- alpha: initial 10; CHEBI:16991; KEGG C00039
- alpha_T1: initial 0; CHEBI:16991; KEGG C00039
- alpha_T1_alpha: initial 0; CHEBI:16991; KEGG C00039
- T1_alpha: initial 0; CHEBI:16991; KEGG C00039
- alpha_alpha_T1: initial 0; CHEBI:16991; KEGG C00039
- T2: initial 3.89; CHEBI:16991; KEGG C00039
- alpha_T2: initial 0; CHEBI:16991; KEGG C00039
- alpha_T2_beta: initial 0; CHEBI:16991; KEGG C00039
- beta: initial 0; CHEBI:16991; KEGG C00039
- T2_beta: initial 0; CHEBI:16991; KEGG C00039
- alpha_beta_T2: initial 0; CHEBI:16991; KEGG C00039
- T3: initial 38.5; CHEBI:16991; KEGG C00039
- beta_T3: initial 0; CHEBI:16991; KEGG C00039
- beta_T3_Inh: initial 0; CHEBI:16991; KEGG C00039
- Inh: initial 0; CHEBI:16991; KEGG C00039
- T3_Inh: initial 0; CHEBI:16991; KEGG C00039
- beta_Inh_T3: initial 0; CHEBI:16991; KEGG C00039
- Inh_T1: initial 0; CHEBI:16991; KEGG C00039
- empty: initial 0; fixed

Reactions
1. ass_aa_l (non-covalent binding): T1 + alpha <=> alpha_T1
   rate = sample * (k0d * T1 * alpha - k0r * alpha_T1)
   GO:0003677
2. m_ass_aa_lr (dissociation): alpha_T1_alpha <=> alpha + alpha_T1
   rate = sample * (k1d * alpha_T1_alpha - k1r * alpha * alpha_T1)
   GO:0003677
3. m_ass_aa_r (dissociation): T1_alpha <=> T1 + alpha
   rate = sample * (k2d * T1_alpha - k2r * T1 * alpha)
   GO:0003677
4. m_ass_aa_rl (dissociation): alpha_T1_alpha <=> alpha + T1_alpha
   rate = sample * (k3d * alpha_T1_alpha - k3r * alpha * T1_alpha)
   GO:0003677
5. pol_aa (composite process): alpha_T1 => alpha_alpha_T1
   rate = sample * k4d * alpha_T1
   EC 2.7.7.7, GO:0003887
6. dis_aa (dissociation): alpha_T1_alpha => alpha + alpha_alpha_T1
   rate = sample * k5d * alpha_T1_alpha
   EC 2.7.7.7, GO:0003887
7. nick_aa (cleavage): alpha_alpha_T1 => alpha_T1_alpha
   rate = sample * k6d * alpha_alpha_T1
   GO:0004519
8. ass_ab_l (non-covalent binding): alpha + T2 <=> alpha_T2
   rate = sample * (k7d * alpha * T2 - k7r * alpha_T2)
   GO:0003677
9. m_ass_ab_lr (dissociation): alpha_T2_beta <=> alpha_T2 + beta
   rate = sample * (k8d * alpha_T2_beta - k8r * alpha_T2 * beta)
   GO:0003677
10. m_ass_ab_r (dissociation): T2_beta <=> T2 + beta
   rate = sample * (k9d * T2_beta - k9r * T2 * beta)
   GO:0003677
11. m_ass_ab_rl (dissociation): alpha_T2_beta <=> alpha + T2_beta
   rate = sample * (k10d * alpha_T2_beta - k10r * alpha * T2_beta)
   GO:0003677
12. pol_ab (composite process): alpha_T2 => alpha_beta_T2
   rate = sample * k11d * alpha_T2
   EC 2.7.7.7, GO:0003887
13. dis_ab (composite process): alpha_T2_beta => beta + alpha_beta_T2
   rate = sample * k12d * alpha_T2_beta
   EC 2.7.7.7, GO:0003887
14. nick_ab (cleavage): alpha_beta_T2 => alpha_T2_beta
   rate = sample * k13d * alpha_beta_T2
   GO:0004519
15. ass_bc_l (non-covalent binding): beta + T3 <=> beta_T3
   rate = sample * (k14d * beta * T3 - k14r * beta_T3)
   GO:0003677
16. m_ass_bc_lr (dissociation): beta_T3_Inh <=> beta_T3 + Inh
   rate = sample * (k15d * beta_T3_Inh - k15r * beta_T3 * Inh)
   GO:0003677
17. ass_bc_r (non-covalent binding): T3 + Inh <=> T3_Inh
   rate = sample * (k16d * T3 * Inh - k16r * T3_Inh)
   GO:0003677
18. ass_bc_rl (non-covalent binding): beta + T3_Inh <=> beta_T3_Inh
   rate = sample * (k17d * beta * T3_Inh - k17r * beta_T3_Inh)
   GO:0003677
19. pol_bc (composite process): beta_T3 => beta_Inh_T3
   rate = sample * k18d * beta_T3
   GO:0003677
20. dis_bc (composite process): beta_T3_Inh => Inh + beta_Inh_T3
   rate = sample * k19d * beta_T3_Inh
   EC 2.7.7.7, GO:0003887
21. nick_bc (cleavage): beta_Inh_T3 => beta_T3_Inh
   rate = sample * k20d * beta_Inh_T3
   GO:0004519
22. inh_ac (non-covalent binding): T1 + Inh <=> Inh_T1
   rate = sample * (k21d * T1 * Inh - k21r * Inh_T1)
   GO:0003677
23. inh_displ_ac (non-covalent binding): T1_alpha + Inh <=> alpha + Inh_T1
   rate = sample * (k22d * T1_alpha * Inh - k22r * alpha * Inh_T1)
   GO:0003677
24. m_inh_displ_ca (non-covalent binding): alpha + Inh_T1 <=> alpha_T1 + Inh
   rate = sample * (k23d * alpha * Inh_T1 - k23r * alpha_T1 * Inh)
   GO:0003677
25. exo_a (degradation): alpha <=> empty
   rate = sample * k24d * alpha
   GO:0004527
26. exo_b (degradation): beta <=> empty
   rate = sample * k25d * beta
   GO:0004527
27. exo_c (degradation): Inh <=> empty
   rate = sample * k26d * Inh
   GO:0004527

Rules and equations
- Bp_concentration = 11 * (alpha_T1 + T1_alpha + alpha_T2 + T2_beta + beta_T3) + 16 * (T3_Inh + Inh_T1) + 22 * (alpha_T1_alpha + alpha_alpha_T1 + alpha_T2_beta + alpha_beta_T2) + 27 * (beta_T3_Inh + beta_Inh_T3)
- fluorescence = -0.38 + 0.00093 * (11 * (alpha_T1 + T1_alpha + alpha_T2 + T2_beta + beta_T3) + 16 * (T3_Inh + Inh_T1) + 22 * (alpha_T1_alpha + alpha_alpha_T1 + alpha_T2_beta + alpha_beta_T2) + 27 * (beta_T3_Inh + beta_Inh_T3))
- Inh_total = Inh + T3_Inh + beta_T3_Inh + Inh_T1
- beta_total = beta + T2_beta + alpha_T2_beta + beta_T3 + beta_T3_Inh
- alpha_total = alpha + alpha_T1 + T1_alpha + 2 * alpha_T1_alpha + alpha_T2 + alpha_T2_beta + alpha_T2

Parameters
k0d = 0.0294 nM per min; k0r = 3.43458 per min; k1d = 3.43458 per min; k1r = 0.0294 nM per min; k2d = 3.43458 per min; k2r = 0.0294 nM per min; k3d = 3.43458 per min; k3r = 0.0294 nM per min; k4d = 15.2 per min; k5d = 11.8408 per min; k6d = 3.34 per min; k7d = 0.0294 nM per min
k7r = 3.43458 per min; k8d = 0.610714 per min; k8r = 0.0171 nM per min; k9d = 0.610714 per min; k9r = 0.0171 nM per min; k10d = 3.43458 per min; k10r = 0.0294 nM per min; k11d = 11.8408 per min; k12d = 9.22398 per min; k13d = 2.60186 per min; k14d = 0.0171 nM per min; k14r = 0.610714 per min
k15d = 0.00186297 per min; k15r = 0.027 nM per min; k16d = 0.027 nM per min; k16r = 0.00186297 per min; k17d = 0.0171 nM per min; k17r = 0.610714 per min; k18d = 17.024 per min; k19d = 5.56685 per min; k20d = 3.2064 per min; k21d = 0.027 nM per min; k21r = 0.00608108 per min; k22d = 0.021546 nM per min
k22r = 4.15391e-05 nM per min; k23d = 4.15391e-05 nM per min; k23r = 0.021546 nM per min; k24d = 0.411 per min; k25d = 0.485802 per min; k26d = 1.7262 per min